Variant: CASP8 mutation
KEGG variant 841v1, Homo sapiens
Type: Loss of function
Gene: CASP8  caspase-8 isoform 2 precursor

## Variations
mutations; OmimVar: 601763

## Networks
Apoptosis (nt06524)
Necroptosis (nt06527)

## Diseases
Autoimmune lymphoproliferative syndromes (H00108)

## References
Casamayor-Polo L et al. Immunologic evaluation and genetic defects of apoptosis in patients with autoimmune lymphoproliferative syndrome (ALPS). Crit Rev Clin Lab Sci 58:253-274 (2021) PMID:33356695
